SEC3 (SGD:S000000810)
Organism: Saccharomyces cerevisiae S288C
Type: Gene Ontology causal activity model

Annotated activities:
- SEC3 acts in exocyst localization [genetic interaction: PMID 18946089]
- SEC3 acts in exocytosis [genetic interaction: PMID 17717527]
- SEC3 acts in Golgi to plasma membrane transport [mutant phenotype: PMID 7026045]
- SEC3 acts in endoplasmic reticulum inheritance [mutant phenotype: PMID 15583030]
- SEC3 acts in exocyst assembly [mutant phenotype: PMID 15583030]
- SEC3 has phosphatidylinositol-4,5-bisphosphate binding [direct assay: PMID 18195105]
- SEC3 has small GTPase binding [direct assay: PMID 11283608]
- SEC3 has small GTPase binding; input CDC42 [physical interaction: PMID 11595741]
Other statements:
- SEC3 (located in cellular bud neck) [direct assay: PMID 11595741]
- SEC3 (located in cellular bud tip) [direct assay: PMID 11595741]
- SEC3 (located in cytoplasm) [high throughput direct assay: PMID 22842922]
- SEC3 (located in incipient cellular bud site) [direct assay: PMID 11595741]
- SEC3 (located in mating projection tip) [direct assay: PMID 9491896]
- SEC3 (located in prospore membrane) [high throughput direct assay: PMID 24390141]
- SEC3 (part of exocyst) [direct assay: PMID 8978675]